Regulog: Arth_3541 - Micrococcineae
Species: Micrococcineae
Database: RegPrecise 3
Regulator family: GntR/Others
Regulator type: Transcription factor
Genomes: Arthrobacter aurescens TC1 (3 genes); Arthrobacter sp. FB24 (4 genes); Clavibacter michiganensis subsp. michiganensis NCPPB 382 (4 genes); Arthrobacter chlorophenolicus A6 (4 genes)
Most common sites: CAGGTTGTATACAACCCG, CGGGTTGTATACAACCTG, TTAAATGTATACATTACG, TCTGTTGTATACATGATG, CGTAATGTATACATTTAA, CATCATGTATACAACAGA

Regulated gene orthologs, most conserved first:
- Arth_3540 (Major facilitator superfamily transporter): 4 of 4 genomes (AAur_0621, Arth_3540, CMM_0732, Achl_3240)
- Arth_3542 (Nitrilase/cyanide hydratase and apolipoprotein N-acyltransferase): 4 of 4 genomes (AAur_0620, Arth_3542, CMM_0734, Achl_3242)
- Arth_3541 (Transcriptional regulator, GntR family): 4 of 4 genomes (AAur_0623, Arth_3541, CMM_0733, Achl_3241)
- Arth_3539 (Protein of unknown function DUF2848): 3 of 4 genomes (Arth_3539, CMM_0731, Achl_3239)
